PI3K/Akt/mTOR pathway in mediating endocrine resistance: concept to clinic
Role of PI3K/Akt/mTOR pathway in mediating endocrine resistance: concept to clinic. Aglaia Skolariki, et al. Explor Target Antitumor Ther. 2022;3(2):172-199. PMC9400772, F1

PI3K/Akt/mTOR pathway and interaction with ER signaling. The binding of IGF to IGFR leads to autophosphorylation of the receptor and IRS-1. IRS-1 leads to splitting of heterodimeric complex (p85, p110) and activation of p110 which via its PI3K activity converts PIP2 to PIP3. PIP3 translocates to the plasma membrane and binds to Akt, allowing phosphorylation at T308 by PDK1 which achieves partial activation of Akt. Full activation of Akt is achieved by phosphorylation at S473 by mTOR. Active Akt phosphorylates S167 facilitate activation of downstream ER nuclear transcriptional activity []. Upregulation of IGFR, constitutively active PI3K or loss of PTEN leads to activation of PI3K/Akt/mTOR pathway, increased ligand-independent activation of ER, and resistance to ET. IGF: insulin growth factor; IGFR: IGF receptor; IRS-1: IR substrate-1; ERE: estrogen response element; PTEN: phosphatase and tensin homolog; PDK1: 3-phosphoinositide-dependent protein kinase-1; ER: estrogen receptor
